Pathway figure: Glucosinolate biosynthetic pathway
Paper: Genetic Control of Natural Variation in Arabidopsis Glucosinolate Accumulation. Daniel J. Kliebenstein, et al. Plant Physiol. 2001 Jun;126(2):811-825. PMC111171, F1

Caption: Glucosinolate biosynthetic pathway. I, 2-Alkylmalic acid; II, 3-alkylmalic acid; III, 2-oxo acid. A, Basic glucosinolate structure. B, Outline of the pathway which can be divided into three parts: elongation of the amino acid side chain, formation of the basic glucosinolate skeleton, and further side chain modification. Each chain elongation cycle adds an additional methylene group ().
